bmpr1aa (ZFIN:ZDB-GENE-000502-1)
GO-CAM causal activity model. Organism: Danio rerio.

Annotated activities:
- bmpr1aa acts causally upstream of or within left/right pattern formation [genetic interaction, mutant phenotype: PMID 21980297]
- bmpr1aa acts causally upstream of or within cardiac cell fate specification [genetic interaction: PMID 22247485]
- bmpr1aa acts causally upstream of or within heart looping [mutant phenotype: PMID 21980297]
- bmpr1aa acts causally upstream of or within BMP signaling pathway [genetic interaction: PMID 19377468]
- bmpr1aa acts causally upstream of or within lymph vessel development [genetic interaction: PMID 24608800]
- bmpr1aa acts causally upstream of or within embryonic heart tube left/right pattern formation [mutant phenotype: PMID 21980297]
- bmpr1aa acts causally upstream of or within dorsal/ventral pattern formation [genetic interaction: PMID 19377468]
- bmpr1aa acts causally upstream of or within determination of heart left/right asymmetry [genetic interaction, mutant phenotype: PMID 21980297]
- bmpr1aa has protein binding; input bmpr1aa [physical interaction: PMID 19377468]
- bmpr1aa has protein binding [physical interaction: PMID 19377468]
Other statements:
- bmpr1aa (part of BMP receptor complex) [direct assay: PMID 19377468]